D-glycero-D-manno-heptose 7-phosphate biosynthesis in Thermodesulfovibrio yellowstonii (strain ATCC 51303 / DSM 11347 / YP87)

Class: Carbohydrate biosynthesis

Sub-pathway: D-glycero-alpha-D-manno-heptose 7-phosphate and D-glycero-beta-D-manno-heptose 7-phosphate from sedoheptulose 7-phosphate
Step 1 of 1: Phosphoheptose isomerase, gene gmhA (THEYE_A0660), UniProt B5YJT7, EC 5.3.1.28
  2 D-sedoheptulose 7-phosphate = D-glycero-alpha-D-manno-heptose 7-phosphate + D-glycero-beta-D-manno-heptose 7-phosphate [RHEA:27489]
  Cofactors: Zn(2+)
  Location: Cytoplasm
  Evidence for the pathway: by sequence model
